Organism: Homo sapiens
Source: CORUM
Cell line: Neuroblastoma IMR32 cells
Purification: affinity chromatography technology; coimmunoprecipitation
Reference: PMID 2138612

Subunits (2):
- ITGAV (integrin subunit alpha V): Integrin alpha-V
- ITGB1 (integrin subunit beta 1): Integrin beta-1

Complex: ITGAV-ITGB1 complex
The cell surface expression level of alphaV-beta1 is dependent on the number of alphaV subunits available after the formation of other alphaV-containing heterodimers (PMID:11997396).
Synonyms: alphaV-beta1 integrin complex
Functions: protein binding; cell adhesion; integrin complex
